Pgap1, post-GPI attachment to proteins 1 (Rattus norvegicus)
============================================================

Lipid-related gene in the LIPID MAPS Proteome Database (LMP013403). Gene ID 316400. UniProt Q765A7.

Alternate names: GPI inositol-deacylase; GPI deacylase; Post GPI Attachment to Proteins 1; post-GPI attachment to proteins factor 1;
Map Location: 9q31
EC Number: 3.1.-.-
Function: Involved in inositol deacylation of GPI-anchored proteins. GPI inositol deacylation may important for efficient transport of GPI-anchored proteins from the endoplasmic reticulum to the Golgi
Similarity: Belongs to the GPI inositol-deacylase family
Subcellular Location: Endoplasmic reticulum membrane ; Multi-pass membrane protein .
KEGG pathways: Glycosylphosphatidylinositol(GPI)-anchor biosynthesis; Metabolic pathways
Reactome pathways: Attachment of GPI anchor to uPAR; Metabolism of proteins; Post-translational modification: synthesis of GPI-anchored proteins; Post-translational protein modification
GO function: nuclease activity (IDA); phosphoric ester hydrolase activity (IDA)
GO process: anterior/posterior axis specification (IEA); embryonic pattern specification (IEA); forebrain regionalization (IEA); GPI anchor biosynthetic process (IMP); head development (IEA); intracellular protein transport (IEA); myo-inositol transport (IDA); nucleic acid phosphodiester bond hydrolysis (IDA); sensory perception of sound (IEA)
GO component: endoplasmic reticulum (IDA); integral component of membrane (IEA)
Domains: Alpha/Beta hydrolase fold; GPI inositol-deacylase PGAP1-like